Regulated entity: trans-3-methylglutaconyl-CoA(5-)
Type: small molecule
Organism: Homo sapiens
Identifier: CHEBI:57346

Curated causal relations that act on it:
1. Methylcrotonyl-CoA carboxylase complex (complex: MCCC2, MCCC1) up-regulates the activity of trans-3-methylglutaconyl-CoA(5-) (small molecule) by chemical modification.
  Evidence (PMID 17360195; Homo sapiens): The current study reports the use of baculovirus system to express functionally active human recombinant 3-methylcrotonyl-CoA carboxylase (MCCC), a heteromultimeric complex that is composed of alpha and beta subunits which are encoded by distinct genes. 3-Methylcrotonyl-CoA carboxylase (MCCC; EC 6.4.1.4)1 is a mitochondrial enzyme that catalyzes the conversion of 3-methylcrotonyl-CoA to 3-methylglutaconyl-CoA, a critical step for leucine and isovaleric acid catabolism in species including mammals, plants and bacteria
2. 3-methylbut-2-enoyl-CoA(4-) (small molecule) up-regulates the quantity of trans-3-methylglutaconyl-CoA(5-) (small molecule) as its precursor.
  Evidence (PMID 17360195; Homo sapiens): The current study reports the use of baculovirus system to express functionally active human recombinant 3-methylcrotonyl-CoA carboxylase (MCCC), a heteromultimeric complex that is composed of alpha and beta subunits which are encoded by distinct genes. 3-Methylcrotonyl-CoA carboxylase (MCCC; EC 6.4.1.4)1 is a mitochondrial enzyme that catalyzes the conversion of 3-methylcrotonyl-CoA to 3-methylglutaconyl-CoA, a critical step for leucine and isovaleric acid catabolism in species including mammals, plants and bacteria